Negative regulation of canonical NF-kappaB signal transduction by CHRNA7 in macrophages (Human).
Organism: Homo sapiens
Type: Gene Ontology causal activity model

Steps, upstream to downstream:
1. transmembrane signaling receptor activity, enabled by CHRNA7 [PMID 16968406]
   occurs in: plasma membrane (part of macrophage) [PMID 16968406]
   part of: negative regulation of canonical NF-kappaB signal transduction (part of negative regulation of cytokine production involved in inflammatory response) [PMID 16968406]
   small-molecule activator (+): nicotine
   indirectly negatively regulates (-) step 3 (IKBKB IkappaB kinase activity) [PMID 16968406]

2. transmembrane signaling receptor activity, enabled by TLR4 [PMID 15618008]
   occurs in: plasma membrane (part of macrophage) [PMID 12055629]
   part of: positive regulation of canonical NF-kappaB signal transduction (part of positive regulation of cytokine production involved in inflammatory response) [PMID 16968406]
   small-molecule activator (+): liposaccharide
   indirectly positively regulates (+) step 3 (IKBKB IkappaB kinase activity) [PMID 15618008]

3. IkappaB kinase activity, enabled by IKBKB [PMID 9346484]
   input: NFKBIA [PMID 9346484]
   occurs in: cytoplasm [PMID 9804806]
   part of: canonical NF-kappaB signal transduction (part of negative regulation of cytokine production involved in inflammatory response) [PMID 9346484]
   directly negatively regulates (-) step 4 (NFKBIA protein sequestering activity) [PMID 9346484]

4. protein sequestering activity, enabled by NFKBIA [PMID 1493333]
   input: RELA [PMID 1493333]; NFKB1 [PMID 1493333]
   occurs in: cytoplasm [PMID 1493333]
   part of: canonical NF-kappaB signal transduction (part of negative regulation of cytokine production involved in inflammatory response) [PMID 25038658]
   directly negatively regulates (-) step 6 (NFKB1 DNA-binding transcription factor activity) [PMID 1493333]; step 5 (RELA DNA-binding transcription factor activity) [PMID 1493333]

5. DNA-binding transcription factor activity, enabled by RELA [PMID 12048232]
   occurs in: chromatin [PMID 8413223]
   part of: canonical NF-kappaB signal transduction (part of negative regulation of cytokine production involved in inflammatory response) [PMID 1406630]

6. DNA-binding transcription factor activity, enabled by NFKB1 [PMID 17426251]
   occurs in: chromatin [PMID 8413223]
   part of: canonical NF-kappaB signal transduction (part of negative regulation of cytokine production involved in inflammatory response) [PMID 34721373]

Gene products: CHRNA7, IKBKB, NFKB1, NFKBIA, RELA, TLR4